Relations of Homo sapiens CYP2E1 in PhosphoSitePlus, through Pathway Commons

CYP2E1 has its phosphorylation controlled by PRKACA [PMID 21209460, 24275569]; PRKCA [PMID 21209460, 24275569].